NR1I3
Type: protein
Organism: Homo sapiens
Identifier: Q14994
Protein name: Nuclear receptor subfamily 1 group I member 3

Targets:
NR1I3 up-regulates RXRA by binding. PMID 12896978
NR1I3 increases the expression of CYP2B6 by transcriptional regulation (indirect). PMID 18303024, PMID 19702527
NR1I3 increases the expression of UGT1A1 by transcriptional regulation (indirect). PMID 18172616